# References for The Synthetic Chloride Membrane Transporter (SCMTR) Family (TC 1.D.214)

Minooei, F., , M.D. Martin, , J.R. Fried, , and J.P. Brian,. (2018). Electrophysiological measurements reveal that a succinyl linker enhances performance of the synthetic chloride channel SCMTR. Chem Commun (Camb) 54: 4689-4691.
Schlesinger, P.H., R. Ferdani, J. Liu, J. Pajewska, R. Pajewski, M. Saito, H. Shabany, and G.W. Gokel. (2002). SCMTR: a chloride-selective, membrane-anchored peptide channel that exhibits voltage gating. J. Am. Chem. Soc. 124: 1848-1849.